Pathway figure: Therapeutic molecules that target Wnt signaling pathway at the level of the plasma membrane
Paper: Regulation of Wnt Signaling Pathways at the Plasma Membrane and Their Misregulation in Cancer. Yagmur Azbazdar, et al. Front Cell Dev Biol. 2021;9:631623. PMC7873896, F4
Candidate Homo sapiens genes, from OCR of the figure and alias matching: WNT1, WNT5A, LRP6, LRP5, DKK1
Candidate Mus musculus genes, from OCR of the figure and alias matching: Wnt1, Wnt5a, Lrp6, Wnt5b, Lrp5, Wnt10b, Dkk1

Caption: Therapeutic molecules that target Wnt signaling pathway at the level of the plasma membrane. Different types of molecules are given with their target pathway component in boxes. Created with BioRender.com.
